EC 2.4.1.186: glycogenin glucosyltransferase (BRENDA) (part 1 of 2)
Reaction: UDP-alpha-D-glucose + glycogenin = UDP + alpha-D-glucosylglycogenin
Class: Transferases > Glycosyltransferases > Hexosyltransferases
Synonyms: CeGN, glycogenin, glycogenin glycosyltransferase, glycogenin-1, glycogenin-2, glyogenin, GN-1, GN1, GN2, GNN, GYG, hGYG1, M-glycogenin, priming glucosyltransferase
BRENDA pathways: glycogen biosynthesis
MetaCyc pathways: glycogen biosynthesis II (from UDP-D-Glucose)

Pitcher, J.; Smythe, C.; Cohen, P. Glycogenin is the priming glucosyltransferase required for the initiation of glycogen biogenesis in rabbit skeletal muscle (1988), Eur. J. Biochem., 176, 391-395.
Organisms: Oryctolagus cuniculus
Natural substrates and products: UDP-glucose + glycogenin -> UDP + glucosylated glycogenin (the glycogenin subunit of glycogen synthase, EC 2.4.1.11, catalyzes this reaction, i.e. the enzyme catalyzes its own glucosylation)
Substrates and products: UDP-glucose + glycogenin -> UDP + glucosylated glycogenin (autoglycosylation reaction; product: glucosylation reaches a plateau, when 5 additional glucose residues have been added to glycogenin); UDP-glucose + glycogenin -> UDP + glucosylated glycogenin (autoglycosylation reaction; product: i.e. primed glycogenin); UDP-glucose + glycogenin -> UDP + glucosylated glycogenin (i.e. unprimed glycogenin; product: glucosylation reaches a plateau, when 5 additional glucose residues have been added to glycogenin); UDP-glucose + glycogenin -> UDP + glucosylated glycogenin (i.e. unprimed glycogenin; product: i.e. primed glycogenin)
Metals and ions: Mg2+ (less effective than Mn2+); Mn2+ (absolutely dependent on divalent cations, Mn2+ can be replaced by Mg2+ with less effectivity)
Inhibitors (-): no inhibition by phosphorylation of catalytic subunit of the glycogen synthase complex; not inhibitory: UDP-pyridoxal, LiBr
KM: 0.002 mM for UDP-glucose
Source tissue: skeletal muscle
Post-translational modification: glycoprotein (autoglycosylation); glycoprotein (five molecules of glucose can be transferred to one molecule of glycogenin, which contains already 1 glucose molecule prior to autoglycosylation)
Subunits: glycogenin glucosyltransferase, MW 38 kDa, represents the smaller subunit of glycogen synthase, both enzyme form a heterodimeric complex of molar ratio 1:1
Molecular weight: 38000 Da (gel filtration, SDS-PAGE, glycogenin glucosyltransferase represents the smaller subunit of glycogen synthase); 124000 Da (gel filtration, heterodimeric glycogen synthase complex)
pH optimum: 7 (assay at)
Temperature optimum: 30 °C (assay at)
Purification: separation from glycogen synthase, EC 2.4.1.11, by LiBr
Names used: glycogenin glycosyltransferase

Meezan, E.; Manzella, S.; Roden, L. Menage a trois: glycogenin, proteoglycan core protein xylosyltransferase and UDP-xylose (1995), Trends Glycosci. Glycotechnol., 7, 303-332.
Organisms: Bos taurus, Mus musculus, Oryctolagus cuniculus, Rattus norvegicus, Coturnix sp., Gallus gallus
Protein: Quail [Coturnix sp.]; hen [Gallus gallus]
Reaction and mechanism: UDP-alpha-D-glucose + glycogenin = UDP + alpha-D-glucosylglycogenin (highly conserved protein) [Rattus norvegicus, Bos taurus, Oryctolagus cuniculus]; UDP-alpha-D-glucose + glycogenin = UDP + alpha-D-glucosylglycogenin (stereochemistry and mechanism) [Rattus norvegicus, Bos taurus, Oryctolagus cuniculus]
Natural substrates and products: UDP-glucose + glycogenin -> UDP + glucosylated glycogenin [Gallus gallus, Mus musculus, Bos taurus]; UDP-glucose + glycogenin -> UDP + glucosylated glycogenin (enzyme forms the protein part of proteoglycogen) [Rattus norvegicus, Oryctolagus cuniculus]; UDP-glucose + glycogenin -> UDP + glucosylated glycogenin (regulation) [Rattus norvegicus, Oryctolagus cuniculus]; UDP-glucose + glycogenin -> UDP + glucosylated glycogenin (the glycogenin subunit of glycogen synthase, EC 2.4.1.11, catalyzes this reaction, i.e. the enzyme catalyzes its own glucosylation) [Rattus norvegicus, Oryctolagus cuniculus]
Substrates and products: CDP-glucose + glycogenin -> CDP + glucosylated glycogenin (recombinant enzyme expressed in E. coli, 71% activity compared to UDP-glucose) [Rattus norvegicus]; CDP-glucose + p-nitrophenyl-alpha-maltoside -> CDP + ? (recombinant enzyme expressed in E. coli) [Rattus norvegicus]; TDP-glucose + glycogenin -> TDP + glucosylated glycogenin (recombinant enzyme expressed in E. coli, 33% activity compared to UDP-glucose) [Rattus norvegicus]; TDP-glucose + p-nitrophenyl-alpha-maltoside -> TDP + ? (recombinant enzyme expressed in E. coli) [Rattus norvegicus]; UDP-glucose + glycogenin -> UDP + glucosylated glycogenin (autoglycosylation reaction; product: forms glucosyl-alpha1,4-glucosyl linkage) [Gallus gallus, Mus musculus, Rattus norvegicus, Bos taurus, Oryctolagus cuniculus]; UDP-glucose + glycogenin -> UDP + glucosylated glycogenin (one attached glucose molecule is needed for intramolecular self-glucosylation; product: forms glucosyl-alpha1,4-glucosyl linkage) [Rattus norvegicus]; UDP-glucose + glycogenin -> UDP + glucosylated glycogenin (enzyme forms the protein part of proteoglycogen; product: forms glucosyl-alpha1,4-glucosyl linkage) [Gallus gallus, Mus musculus, Rattus norvegicus, Bos taurus, Oryctolagus cuniculus]; UDP-glucose + glycogenin -> UDP + glucosylated glycogenin (no activity with CDP-glucose; product: forms glucosyl-alpha1,4-glucosyl linkage) [Rattus norvegicus]; UDP-glucose + glycogenin -> UDP + glucosylated glycogenin (UDP-glucose can not be replaced by ADP- or GDP-glucose; product: forms glucosyl-alpha1,4-glucosyl linkage) [Rattus norvegicus]; UDP-glucose + n-dodecyl-beta-D-maltoside -> UDP + n-dodecyl-beta-D-maltotriose [Oryctolagus cuniculus]; UDP-glucose + n-dodecyl-beta-D-maltoside -> UDP + n-dodecyl-beta-D-maltotriose (hydrophobic nature of the aglycon is required for binding to the active site) [Rattus norvegicus, Bos taurus]; UDP-glucose + n-dodecyl-beta-D-maltoside -> UDP + n-dodecyl-beta-D-maltotriose (renal enzyme) [Bos taurus]; UDP-glucose + n-dodecyl-beta-D-maltoside -> UDP + n-dodecyl-beta-D-maltotriose (transglucosylation reaction) [Rattus norvegicus, Bos taurus]; UDP-glucose + n-octyl-alpha-D-maltoside -> ? (hydrophobic nature of the aglycon is required for binding to the active site) [Rattus norvegicus, Bos taurus]; UDP-glucose + n-octyl-alpha-D-maltoside -> ? (transglucosylation reaction) [Rattus norvegicus, Bos taurus]; UDP-glucose + n-octyl-beta-D-maltoside -> ? (hydrophobic nature of the aglycon is required for binding to the active site) [Rattus norvegicus, Bos taurus]; UDP-glucose + n-octyl-beta-D-maltoside -> ? (transglucosylation reaction) [Rattus norvegicus, Bos taurus]; UDP-glucose + n-tetradecyl-beta-D-maltoside -> ? (hydrophobic nature of the aglycon is required for binding to the active site) [Rattus norvegicus, Bos taurus]; UDP-glucose + n-tetradecyl-beta-D-maltoside -> ? (transglucosylation reaction) [Rattus norvegicus, Bos taurus]; UDP-xylose + glycogenin -> UDP + xylosylated glycogenin (autoglycosylation reaction) [Gallus gallus, Mus musculus, Rattus norvegicus]; UDP-xylose + glycogenin -> UDP + xylosylated glycogenin (renal and skeletal muscle glycogenin, lower activity compared to UDP-glucose) [Rattus norvegicus]; UDP-xylose + n-dodecyl-beta-D-maltoside -> ? (transglucosylation reaction) [Rattus norvegicus]
Activators (+): enzyme is phosphorylated in embryonic muscle [Coturnix sp.]
Inhibitors (-): ADP (skeletal muscle enzyme, allosteric inhibition of autoglucosylation) [Oryctolagus cuniculus]; ATP (skeletal muscle enzyme, allosteric inhibition of autoglucosylation, complete inhibition at 5 mM, possible role as natural regulator) [Oryctolagus cuniculus]; ATP (slight inhibition, renal enzyme) [Rattus norvegicus]; CDP (renal enzyme, 90% inhibition at 0.025 mM) [Rattus norvegicus]; CDP-choline (renal enzyme, 75% inhibition at 0.1 mM) [Rattus norvegicus]; CDP-glucose [Rattus norvegicus]; maltose (very poor, 50% inhibition at 40 mM) [Bos taurus, Rattus norvegicus]; enzyme is phosphorylated in embryonic muscle [Coturnix sp.]; TDP-glucose [Rattus norvegicus]; UDP-xylose (competitive inhibitor to glucosylation of glycogenin by UDP-glucose) [Rattus norvegicus]
KM: Km-values for UDP-glucose in different tissues [Gallus gallus, Mus musculus, Rattus norvegicus, Bos taurus, Oryctolagus cuniculus]; 0.1 mM for n-dodecyl-beta-D-maltoside [Rattus norvegicus]; 3 mM for p-nitrophenyl-alpha-maltoside [Rattus norvegicus]
Localisation: cytosol [Rattus norvegicus]; not membrane-bound [Rattus norvegicus, Bos taurus, Oryctolagus cuniculus]
Source tissue: embryo [Coturnix sp.]; kidney [Rattus norvegicus, Bos taurus, Oryctolagus cuniculus]; liver [Rattus norvegicus, Oryctolagus cuniculus]; mastocytoma cell [Mus musculus]; a glycogenin-like protein has also been found in retina [Bos taurus]; enzyme activity does not depend on physiological state of the organism [Rattus norvegicus, Oryctolagus cuniculus]; a glycogenin-like protein has also been found in thymus, brain, heart [Rattus norvegicus]; oviduct [Gallus gallus]; skeletal muscle [Rattus norvegicus, Bos taurus, Oryctolagus cuniculus, Coturnix sp.]
Post-translational modification: glycoprotein (1 single glucose attachment site at tyrosine-194) [Oryctolagus cuniculus]; glycoprotein (autoglycosylation) [Gallus gallus, Mus musculus, Rattus norvegicus, Oryctolagus cuniculus]; glycoprotein (one attached glucose molecule is needed for intramolecular self-glucosylation) [Rattus norvegicus]
Variants: Y194F (mutant glycosylates other substrates with nearly the same activity as the wild-type) [Rattus norvegicus]; Y194F (exchange of glucose attachment site, no autoglucosylation activity) [Rattus norvegicus, Oryctolagus cuniculus]; Y194T (exchange of glucose attachment site, no autoglucosylation activity, mutant glycosylates other substrates but with less activity compared to the wild-type) [Rattus norvegicus]
Subunits: in muscle a glycogen beta-particle is bound to glycogenin in a 1:1 ratio, the enzyme/glycogen ratio in liver is lower [Rattus norvegicus, Bos taurus, Oryctolagus cuniculus]; enzyme forms the protein part of proteoglycogen [Rattus norvegicus, Bos taurus, Oryctolagus cuniculus]; glycogenin glucosyltransferase, MW 38 kDa, represents the smaller subunit of glycogen synthase, both enzyme form a heterodimeric complex of molar ratio 1:1 [Rattus norvegicus, Oryctolagus cuniculus]
Molecular weight: 32000 Da (kidney enzyme) [Rattus norvegicus]; 37280 Da (amino acid sequence determination) [Oryctolagus cuniculus]
Stability: alkali-stable [Gallus gallus, Mus musculus, Rattus norvegicus]
Cloning: expression in COS cells [Oryctolagus cuniculus]; expression of glucose-free apo-glycogenin in an Escherichia coli mutant lacking UDP-glucose, enzyme is active towards itself and other substrates [Rattus norvegicus]; expression of mutant Y194F in Escherichia coli [Oryctolagus cuniculus]
Purification: separation from glycogen synthase, EC 2.4.1.11, by LiBr [Oryctolagus cuniculus]
Application: analysis (development of assay method with n-dodecyl-beta-D-maltoside as substrate) [Gallus gallus, Mus musculus, Rattus norvegicus, Bos taurus, Oryctolagus cuniculus]

Pitcher, J.; Smythe, C.; Campell, D.G.; Cohen, P. Identification of the 38-kDa subunit of rabbit skeletal muscle glycogen synthase as glycogenin (1987), Eur. J. Biochem., 169, 497-502.
Organisms: Oryctolagus cuniculus
Natural substrates and products: UDP-glucose + glycogenin -> UDP + glucosylated glycogenin (the glycogenin subunit of glycogen synthase, EC 2.4.1.11, catalyzes this reaction, i.e. the enzyme catalyzes its own glucosylation)
Substrates and products: UDP-glucose + glycogenin -> UDP + glucosylated glycogenin (autoglycosylation reaction)
Source tissue: skeletal muscle
Post-translational modification: glycoprotein (autoglycosylation)
Subunits: glycogenin glucosyltransferase, MW 38 kDa, represents the smaller subunit of glycogen synthase, both enzyme form a heterodimeric complex of molar ratio 1:1; purified glycogenin associates as a dimer in absence of SDS, MW 64 kDa, glycerol density gradient centrifugation
Molecular weight: 38000 Da (gel filtration, SDS-PAGE, glycogenin glucosyltransferase represents the smaller subunit of glycogen synthase)
pH optimum: 7 (assay at)
Temperature optimum: 30 °C (assay at)
Purification: separation from glycogen synthase, EC 2.4.1.11, by LiBr

Goldraij, A.; Curtino, J.A. M-glycogenin, the protein moiety of Neurospora crassa proteoglycogen, is an auto- and transglucosylating enzyme (1996), Biochem. Biophys. Res. Commun., 227, 909-914.
Organisms: Escherichia coli, Neurospora crassa
Reaction and mechanism: UDP-alpha-D-glucose + glycogenin = UDP + alpha-D-glucosylglycogenin (independent active sites for glucosylation of exogenous and self-acceptors) [Neurospora crassa]; UDP-alpha-D-glucose + glycogenin = UDP + alpha-D-glucosylglycogenin (highly conserved protein) [Escherichia coli, Neurospora crassa]
Natural substrates and products: UDP-glucose + glycogenin -> UDP + glucosylated glycogenin (enzyme forms the protein part of proteoglycogen) [Escherichia coli, Neurospora crassa]
Substrates and products: UDP-glucose + glycogenin -> UDP + glucosylated glycogenin (autoglycosylation reaction; product: forms glucosyl-alpha1,4-glucosyl linkage) [Escherichia coli, Neurospora crassa]; UDP-glucose + glycogenin -> UDP + glucosylated glycogenin (enzyme forms the protein part of proteoglycogen; product: forms glucosyl-alpha1,4-glucosyl linkage) [Escherichia coli, Neurospora crassa]; UDP-glucose + glycogenin -> UDP + glucosylated glycogenin (UDP-glucose can not be replaced by ADP- or GDP-glucose; product: forms glucosyl-alpha1,4-glucosyl linkage) [Neurospora crassa]; UDP-glucose + n-dodecyl-beta-D-maltoside -> UDP + n-dodecyl-beta-D-maltotriose (transglucosylation reaction) [Escherichia coli, Neurospora crassa]; UDP-glucose + n-dodecyl-beta-D-maltoside -> UDP + n-dodecyl-beta-D-maltotriose (simultaneously and independently of the autoglycosylation reaction) [Escherichia coli, Neurospora crassa]
Metals and ions: Mg2+ (can not substitute Mn2+) [Neurospora crassa]; Mn2+ (dependent on, also required for transglucosylation) [Neurospora crassa]
Inhibitors (-): EDTA [Neurospora crassa]; phosphate (slight inhibition at 100 mM) [Neurospora crassa]; UDP (inhibits both autoglucosylation and glucosylation of exogenous acceptor) [Neurospora crassa]
Source tissue: mycelium [Neurospora crassa]
Post-translational modification: glycoprotein (autoglycosylation) [Escherichia coli, Neurospora crassa]
Subunits: x * 31000, SDS-PAGE [Neurospora crassa]; enzyme forms the protein part of proteoglycogen [Escherichia coli, Neurospora crassa]
Molecular weight: 31000 Da (SDS-PAGE) [Neurospora crassa]
pH optimum: 7 (assay at) [Neurospora crassa]
Temperature optimum: 30 °C (assay at) [Neurospora crassa]
Stability: loss of activity on Q-Sepharose during ion exchange chromatography [Neurospora crassa]
Storage: -20°C, amylolyzed M-glycogenin preparation, at least 1 month without appreciable loss of activity [Neurospora crassa]; 4°C, amylolyzed M-glycogenin preparation, at least 1 week without appreciable loss of activity [Neurospora crassa]
Purification: separation from proteoglycogen [Neurospora crassa]
Names used: M-glycogenin [Escherichia coli, Neurospora crassa]

Carrizo, M.E.; Miozzo, M.C.; Goldraij, A.; Curtino, J.A. Purification of rabbit skeletal muscle proteoglycogen: studies on the glucosyltransferase activity of polysaccharide-free and -bound glycogenin (1997), Glycobiology, 7, 571-578.
Organisms: Oryctolagus cuniculus
Natural substrates and products: UDP-glucose + glycogenin -> UDP + glucosylated glycogenin (enzyme forms the protein part of proteoglycogen)
Substrates and products: no activity with nonapeptide SISIYSYLP and N-lactosylated peptide; UDP-galactose + glycogenin -> UDP + galactosylated glycogenin (autoglycosylation reaction); UDP-glucose + glycogenin -> UDP + glucosylated glycogenin (autoglycosylation reaction); UDP-glucose + glycogenin -> UDP + glucosylated glycogenin (no activity with UDP-N-acetylglucosamine and GDP-mannose); UDP-glucose + N-(maltosyl-alpha-1,4-(1-deoxyglucitol))-peptide -> UDP + glucosylated N-(maltosyl-alpha-1,4-(1-deoxyglucitol))-peptide (simultaneously and independently of the autoglycosylation reaction); UDP-glucose + N-(maltosyl-alpha-1,4-(1-deoxyglucitol))-peptide -> UDP + glucosylated N-(maltosyl-alpha-1,4-(1-deoxyglucitol))-peptide (peptide sequence: SISIYSYLP); UDP-glucose + n-dodecyl-beta-D-maltoside -> UDP + n-dodecyl-beta-D-maltotriose (simultaneously and independently of the autoglycosylation reaction)
Metals and ions: Mn2+ (dependent on, also required for transglucosylation)
Inhibitors (-): UDP (inhibits both autoglucosylation and glucosylation of exogenous acceptor)
Source tissue: skeletal muscle
Post-translational modification: glycoprotein (autoglycosylation)
Subunits: enzyme forms the protein part of proteoglycogen
Molecular weight: 200000 Da (gel filtration, active proteoglycogen)
pH optimum: 7 (assay at)
Temperature optimum: 30 °C (assay at)
Purification: separation from proteoglycogen

Viskupic, E.; Cao, Y.; Zhang, W.; Cheng, C.; DePaoli-Roach, A.A.; Roach, P.J. Rabbit skeletal muscle glycogenin. Molecular cloning and production of fully functional protein in Escherichia coli (1992), J. Biol. Chem., 267, 25759-25763.
Organisms: Bos taurus, Oryctolagus cuniculus, Rattus norvegicus
Reaction and mechanism: UDP-alpha-D-glucose + glycogenin = UDP + alpha-D-glucosylglycogenin (initiation of glycogen biosynthesis is a 2-step mechanism, requiring first the covalent attachment of a glucose residue to Tyr-194 of glycogenin and then elongation to form an oligosaccharide chain) [Oryctolagus cuniculus]; UDP-alpha-D-glucose + glycogenin = UDP + alpha-D-glucosylglycogenin (highly conserved protein) [Rattus norvegicus, Bos taurus, Oryctolagus cuniculus]
Substrates and products: UDP-glucose + glycogenin -> UDP + glucosylated glycogenin (autoglycosylation reaction) [Rattus norvegicus, Bos taurus]; UDP-glucose + glycogenin -> UDP + glucosylated glycogenin (autoglycosylation reaction; product: glucose molecule is attached to Tyr-194) [Oryctolagus cuniculus]
Metals and ions: Mn2+ [Oryctolagus cuniculus]
Source tissue: kidney [Rattus norvegicus, Bos taurus]; kidney (low content) [Oryctolagus cuniculus]; liver [Rattus norvegicus]; liver (very low content) [Oryctolagus cuniculus]; skeletal muscle [Rattus norvegicus, Bos taurus, Oryctolagus cuniculus]
Post-translational modification: glycoprotein (1 single glucose attachment site at tyrosine-194) [Oryctolagus cuniculus]; glycoprotein (autoglycosylation) [Rattus norvegicus, Oryctolagus cuniculus]
Variants: Y194F (exchange of glucose attachment site, no autoglucosylation activity) [Rattus norvegicus, Oryctolagus cuniculus]
Cloning: expression of mutant Y194F in Escherichia coli [Oryctolagus cuniculus]; functional expression of the wild-type enzyme in Escherichia coli [Oryctolagus cuniculus]

Shearer, J.; Wilson, R.J.; Battram, D.S.; Richter, E.A.; Robinson, D.L.; Bakovic, M.; Graham, T.E. Increases in glycogenin and glycogenin mRNA accompany glycogen resynthesis in human skeletal muscle (2005), Am. J. Physiol., 289, E508-514.
Organisms: Homo sapiens
Natural substrates and products: UDP-glucose + glycogenin -> UDP + glucosylglycogenin (increases in glycogenin and glycogenin mRNA accompany glycogen resynthesis in human skeletal muscle. Glycogenin is a self-glycosylating protein primer that initiates glycogen granule formation)
Source tissue: muscle
Post-translational modification: glycoprotein (glycogenin is a self-glycosylating protein primer)

de Paula, R.M.; Wilson, W.A.; Terenzi, H.F.; Roach, P.J.; Bertolini, M.C. GNN is a self-glucosylating protein involved in the initiation step of glycogen biosynthesis in Neurospora crassa (2005), Arch. Biochem. Biophys., 435, 112-124.
Organisms: Neurospora crassa
Cloning: isolation of cDNA
Names used: GNN

Barbetti, F.; Rocchi, M.; Bossolasco, R.; et a. The human skeletal muscle glycogenin gene: cDNA, tissue expression and chromosomal localization (1996), Biochem. Biophys. Res. Commun., 220, 72-77.
Organisms: Homo sapiens
Protein: GYG1 (P46976)
Source tissue: skeletal muscle
Names used: glycogenin-1

LOmako, J.; LOmako, W.M.; Whelan, W.J. A self-glucosylating protein is the primer for rabbit muscle glycogen synthesis (1988), FASEB J., 2, 3097-3103.
Organisms: Oryctolagus cuniculus
Metals and ions: Mn2+ (enhances self-glucosylation activity and trans-glucosylation activity)
Source tissue: skeletal muscle

de Paula, R.M.; Wilson, W.A.; Roach, P.J.; Terenzi, H.F.; Bertolini, M.C. Biochemical characterization of Neurospora crassa glycogenin (GNN), the self-glucosylating initiator of glycogen synthesis (2005), FEBS Lett., 579, 2208-2214.
Organisms: Neurospora crassa
Protein: gnn (Q6Q2C8)
Natural substrates and products: UDP-glucose + glycogenin -> UDP + glucosylglycogenin (self-glucosylating initiator of glycogen synthesis)
Substrates and products: UDP-glucose + glycogenin -> UDP + glucosylglycogenin
KM: 0.00441 mM for UDP-glucose
Post-translational modification: glycoprotein (two glucosylation sites Tyr196 and Tyr198. The enzyme is a self-glucosylating initiator of glycogen synthesis, recombinant enzyme contains an oligosaccharide chain attached to Tyr196)
Variants: DELTA306-664 (7fold increase in self-glucosylation); DELTA306-664/Y196F (no self-glucosylation activity); DELTA306-664/Y196F/Y198F (expression results in no accumulation of glycogen); DELTA360-664 (11.8fold increase in self-glucosylation); DELTA360-664/Y196F (expression results in reduced glycogen accumulation to 30% of the wild-type enzyme, very low self-glucosylation activity); DELTA360-664/Y196F/Y198F (no self-glucosylation activity)
Cloning: expression in Escherichia coli as a GST-tagged protein
Names used: GNN

van Maanen, M.H.; Fournier, P.A.; Palmer, T.N.; Abraham, L.J. Characterization of the human glycogenin-1 gene: identification of a muscle-specific regulatory domain (1999), Gene, 234, 217-226.
Organisms: Homo sapiens
Source tissue: muscle
Names used: glycogenin-1

Zhai, L.; Mu, J.; Zong, H.; DePaoli-Roach, A.A.; Roach, P.J. Structure and chromosomal localization of the human glycogenin-2 gene GYG2 (2000), Gene, 242, 229-235.
Organisms: Homo sapiens
Protein: GYG1 (P46976)
Names used: glycogenin-2

Cao, Y.; Mahrenholz, A.M.; DePaoli-Roach, A.A.; Roach, P.J. Characterization of rabbit skeletal muscle glycogenin. Tyrosine 194 is essential for function (1993), J. Biol. Chem., 268, 14687-14693.
Organisms: Oryctolagus cuniculus
Source tissue: skeletal muscle
Post-translational modification: glycoprotein (self-glucosylated at Tyr194 and Tyr232)
Variants: Y194X (mutation at Y194 leads to a protein unable to attach glucose to itself)

Hurley, T.D.; Stout, S.; Miner, E.; Zhou, J.; Roach, P.J. Requirements for catalysis in mammalian glycogenin (2005), J. Biol. Chem., 280, 23892-23899.
Organisms: Oryctolagus cuniculus
Protein: GYG1 (P13280)
Substrates and products: UDP-glucose + glycogenin self-glucosylation; products: UDP + glucosylglycogenin; UDP-glucose + maltose trans-glucosylation. 93% of the transferred glucose molecules appears in maltotriose, 6% are attached to glycogenin, and 1% is liberated as free glucose; products: UDP + maltotriose
Source tissue: muscle
Post-translational modification: glycoprotein
Variants: D159N exists as both tetrameric and dimeric species, compared to wild-type enzyme which exists to more than 95% as dimer, self-glucosylation activities below the limit of detection of the assay. Ability to catalyze the transglucosylation of maltose is reduced by 260fold, hydrolysis of UDP-glucose is reduced 12fold; D159S stable enzyme, self-glucosylation activities below the limit of detection of the assay. Transglucosylation activity of the mutant enzyme is reduced to undetectable levels, activity for the hydrolysis of UDP-glucose is reduced 14fold; D162N exists as both tetrameric and dimeric species, compared to wild-type enzyme which exists to more than 95% as dimer, self-glucosylation activities below the limit of detection of the assay, undetectable activity for the transglucosylation of maltose and the hydrolysis of UDP-glucose to free glucose; D162S stable enzyme, self-glucosylation activities below the limit of detection of the assay. 30fold less active for the trans-glucosylation of maltose and 340fold less active for the hydrolysis of UDP-glucose; DELTA270-332 mutant enzyme is fully active, specific activity for self- or transglucosylation is indistinguishable from the full-length enzyme; DELTA270-332/D159S inactive mutant enzyme; DELTA270-332/D162N exists as both tetrameric and dimeric species, compared to wild-type enzyme which exists to more than 95% as dimer; DELTA270-332/D162S 18fold less active for the transglucosylation of maltose and 190fold less active for the hydrolysis of UDP-glucose than wild-type enzyme, activity for the hydrolysis of UDP-glucose is reduced 4fold
Subunits: dimer truncation mutant enzymes DELTA270-332/D159S and DELTA270/D162S, wild-type enzyme in glycosylated and nonglycosylated form, full-length mutant enzymes D162S and D159S exists as more than 95% dimer. Mutant enzymes D159N, D162N and DELTA270-332/D162N exist as both tetrameric and dimeric species; tetramer mutant enzymes D159N, D162N and DELTA270-332/D162N exist as both tetrameric and dimeric species
Molecular weight: 58000 truncation mutant enzymes DELTA270-332/D159S and DELTA270-332/D162S, gel filtration; 103000 wild-type enzyme in glycosylated and nonglycosylated form, full-length mutant enzymes D162S and D159S, gel filtration
Crystal structure: the DELTA270 enzyme crystallizes at 7.5 mg/ml from solutions containing 1 mM UDP-glucose, 1 mM MnCl2, 100 mM sodium acetate, pH 4.5–4.7, and 10–13% (w/v) PEG 4000 in the space group P64, with cell dimensions a = b = 75.0, c = 233.4, gamma = 120° and a dimer in the asymmetric unit. All crystals are grown using hanging drop vapor diffusion methods at 23°C
Cloning: expression of wild-type and mutant enzymes in Saccharomyces cerevisiae
Purification: wild-type and mutant enzymes
Names used: glycogenin

Gibbons, B.J.; Roach, P.J.; Hurley, T.D. Crystal structure of the autocatalytic initiator of glycogen biosynthesis, glycogenin (2002), J. Mol. Biol., 319, 463-477.
Organisms: Oryctolagus cuniculus
Metals and ions: Mn2+ required for activity
Source tissue: skeletal muscle
Post-translational modification: glycoprotein self-glucosylation. Asp162 is an intermediate nucleophilic acceptor in the active site of the enzyme from which the glucose is delivered directly to Tyr194 or to glucose residues already attached to Tyr194

Qi, Y.; Kawano, N.; Yamauchi, Y.; Ling, J.; Li, D.; Tanaka, K. Identification and cloning of a submergence-induced gene OsGGT (glycogenin glucosyltransferase) from rice (Oryza sativa L.) by suppression subtractive hybridization (2005), Planta, 221, 437-445.
Organisms: Oryza sativa
Protein: OsGGT (Q75PR2)
Natural substrates and products: OsGGT-gene expression increases in FR13A (a submergence-tolerant cultivar, Indica) during submergence but decreases in IR42 (submergence-intolerant cultivar, Indica). The expression of the OsGGT gene in FR13A is induced by salicylic acid and benzyladenine. The accumulation of OsGGT mRNA in FR13A also increases in response to ethylene, gibberellin, abscisic acid, drought and salt treatment, but methyl jasmonate treatment and cold stress have no effect on expression. OsGGT gene can be related to submergence stress and associated with a general defensive response to various environmental stresses

Skurat, A.V.; Dietrich, A.D.; Roach, P.J. Interaction between glycogenin and glycogen synthase (2006), Arch. Biochem. Biophys., 456, 93-97.
Organisms: Homo sapiens
Protein: the amino acid residues 301-333 in glycogenin are engaged in interaction with glycogen synthase. Glycogenin contains at least one additional interacting site for glycogen synthase beside the COOH-terminus.
Source tissue: muscle (skeletal muscle library)
Variants: deletion construct pGEX-GN (263-333). The fragment of glycogenin is fused with glutathione-S-transferase (GST). The fusion protein is able to precipitate glycogen synthase in the presence of glutathione-agarose.; deletion construct pGEX-GN (297-333). The fragment of glycogenin is fused with glutathione-S-transferase (GST). The fusion protein is able to precipitate glycogen synthase in the presence of glutathione-agarose.; deletion construct pGEX-GN (301-333). The fragment of glycogenin is fused with glutathione-S-transferase (GST). The fusion protein is able to precipitate glycogen synthase in the presence of glutathione-agarose.
Application: synthesis (the COOH-terminal fragment of glycogenin can be used as a effective high affinity reagent for the purification of glycogen synthase from skeletal muscle and liver)
Names used: glycogenin

Hurley, T.D.; Walls, C.; Bennett, J.R.; Roach, P.J.; Wang, M. Direct detection of glycogenin reaction products during glycogen initiation (2006), Biochem. Biophys. Res. Commun., 348, 374-378.
Organisms: Oryctolagus cuniculus
Substrates and products: UDP-alpha-D-glucose + glycogenin -> ? (product: after 60 min of incubation the glycogenin molecules possess an average glucosyl chain length of 11.3 residues)
kcat: the catalytic effectiveness of glycogenin falls off dramatically as the average glucosyl chain length increases; 0.0053 s-1 for UDP-glucose (glucosylated protein, 14C-glucose incorporation assay); 0.0083 s-1 for UDP-glucose (glucosylated protein, 4-10 interval, mass sprectrometry assay); 0.0083 s-1 for UDP-glucose (non-glucosylated protein, 14C-glucose incorporation assay); 0.0183 s-1 for UDP-glucose (non-glucosylated protein, mass sprectrometry assay)
Source tissue: muscle
Stability: concentrated to 8 mg/ml, and 100 microl aliquots are flash frozen in liquid nitrogen and stored at -80°C. Glycogenin stored in this manner is stable for at least 2 years.
Cloning: expresssion of recombinant protein in the CGSC Escherichia coli cell line 4997, which lacks UDP-glucose pyrophosphorylase activity
Purification: nickel-NTA column and Q-Sepharose column

Ylae-Ajos, M.S.; Lindahl, G.; Young, J.F.; Theil, P.K.; Puolanne, E.; Enfaelt, A.; Andersen, H.J.; Oksbjerg, N. Post-mortem activity of the glycogen debranching enzyme and changes in the glycogen pools in porcine M. longissimus dorsi from carriers and non-carriers of the RN- gene (2006), Meat Sci., 75, 112-119.
Organisms: Sus scrofa
Protein: Hampshire crossbred animals with and without presence of th RN- allele. The total muscle glucose content 0.5 h post-mortem is 77% higher in RN- carriers compared with wild type animals. A greater transcription of glycogenin is found in RN- carriers. The glycogenin m-RNA is more abundant in RN- carriers compared with wild type animals.
Source tissue: longissimus dorsi (the samples for gene expression analyses are taken 0.5 h after slaughter)
Names used: glycogenin

Wilson, R.J.; Gusba, J.E.; Robinson, D.L.; Graham, T.E. Glycogenin protein and mRNA expression in response to changing glycogen concentration in exercise and recovery (2007), Am. J. Physiol., 292, E1815-E1822.
Organisms: Homo sapiens
Protein: GYG1 (P46976) (recreationally active males, only slight decrease of enzyme level upon exercise with fast restoring of initial level upon recreation)
Natural substrates and products: UDP-glucose + glycogenin -> UDP + glucosylated glycogenin (essential for the formation of glycogen granules, binds a chain of 5-13 glucose molecules at a specific tyrosine residue (Y194) by autoglycosylation)
Source tissue: muscle
Names used: glycogenin; glycogenin-1; GN-1